muscleAP.ode (SBML model, repository matthiaskoenig/sbmlutils)

XPP model
This model was converted from XPP ode format to SBML using sbmlutils-0.1.5a6.
% Model for action potential of skeletal muscle fiber % Adrian RH, Chandler WK, Hodgkin AL. Voltage clamp experiments in striated muscle % fibres. J Physiol 208:607-44, 1970. % implemented by Dr. Sheng-Nan Wu
% Initial values Initial Vm=-95, Vt=-95, m=0.0, h=1.0, n=0.0
% Stimulus Param period=200, iStim_mag=3, iStim_beg=1, iStim_dur=0.5 iStim= iStim_mag * heav(mod(t,period)-iStim_beg) * heav(iStim_beg+iStim_dur-mod(t,period))
% Values of the model parameters Param gNa_max=1.0, gK_max=0.415, gL_max=0.0024 Param ENa=50.0, EK=-70.0, EL=-95.0, Cm=0.0090, Ct=0.04, Rs=15.0 Param alpha_m_max=0.208 Param beta_m_max=2.081 Param alpha_n_max=0.0229 Param beta_n_max=0.09616 Param alpha_h_max=0.0156 Param beta_h_max=3.382 Param Em=-42.0, En=-40.0, Eh=-41.0 Param v_alpha_m=10.0, v_alpha_h=14.7, v_alpha_n=7.0 Param v_beta_m=18.0, v_beta_h=7.6, v_beta_n=40.0
% Expressions
Ina= (gNa_max * m * m * m * h * (Vm - ENa)) beta_n= (beta_n_max * exp(((En - Vm) / v_beta_n))) beta_m= (beta_m_max * exp(((Em - Vm) / v_beta_m))) beta_h= (beta_h_max / (1.0 + exp(((Eh - Vm) / v_beta_h)))) IT= ((Vm - Vt) / Rs) IL= (gL_max * (Vm - EL)) IK= (gK_max * n * n * n * n * (Vm - EK)) alpha_n= (alpha_n_max * (Vm - En) / (1.0 - exp(((En - Vm) / v_alpha_n)))) alpha_m= (alpha_m_max * (Vm - Em) / (1.0 - exp(((Em - Vm) / v_alpha_m)))) alpha_h= (alpha_h_max * exp(((Eh - Vm) / v_alpha_h)))
% Differential equations dVm/dt= ((iStim - (INa + IK + IL + IT)) / Cm) dm/dt= ((alpha_m * (1.0 - m)) - (beta_m * m)) dh/dt= ((alpha_h * (1.0 - h)) - (beta_h * h)) dn/dt= ((alpha_n * (1.0 - n)) - (beta_n * n)) dVt/dt=((Vm - Vt) / (Rs * Ct))
% Numerical and plotting parameters for xpp @ meth=Euler, dt=0.01, total=25 @ yp=v, yhi=50, ylo=-110, xlo=0, xhi=25, bounds=5000
done
This file has been produced by sbmlutils.
Copyright © 2017 Matthias Koenig
Redistribution and use of any part of this model, with or without modification, are permitted provided that the following conditions are met:
Redistributions of this SBML file must retain the above copyright notice, this list of conditions and the following disclaimer.
Redistributions in a different form must reproduce the above copyright notice, this list of conditions and the following disclaimer in the documentation and/or other materials provided with the distribution.


Rules and equations
- iStim = iStim_mag * heav(mod(t, period) - iStim_beg) * heav(iStim_beg + iStim_dur - mod(t, period))
- Ina = gNa_max * m * m * m * h * (Vm - ENa)
- beta_n = beta_n_max * exp((En - Vm) / v_beta_n)
- beta_m = beta_m_max * exp((Em - Vm) / v_beta_m)
- beta_h = beta_h_max / (1 + exp((Eh - Vm) / v_beta_h))
- IT = (Vm - Vt) / Rs
- IL = gL_max * (Vm - EL)
- IK = gK_max * n * n * n * n * (Vm - EK)
- alpha_n = alpha_n_max * (Vm - En) / (1 - exp((En - Vm) / v_alpha_n))
- alpha_m = alpha_m_max * (Vm - Em) / (1 - exp((Em - Vm) / v_alpha_m))
- alpha_h = alpha_h_max * exp((Eh - Vm) / v_alpha_h)
- (variable not named in the file) = (iStim - (INa + IK + IL + IT)) / Cm
- (variable not named in the file) = alpha_m * (1 - m) - beta_m * m
- (variable not named in the file) = alpha_h * (1 - h) - beta_h * h
- (variable not named in the file) = alpha_n * (1 - n) - beta_n * n
- (variable not named in the file) = (Vm - Vt) / (Rs * Ct)

Functions
- max(x, y) = {x if x > y; otherwise y}
- min(x, y) = {x if x < y; otherwise y}
- heav(x) = {0 if x < 0; 1 if x > 0}

Parameters
Vm = -95; Vt = -95; m = 0; h = 1; n = 0; period = 200; iStim_mag = 3; iStim_beg = 1; iStim_dur = 0.5; gNa_max = 1; gK_max = 0.415; gL_max = 0.0024
ENa = 50; EK = -70; EL = -95; Cm = 0.009; Ct = 0.04; Rs = 15; alpha_m_max = 0.208; beta_m_max = 2.081; alpha_n_max = 0.0229; beta_n_max = 0.09616; alpha_h_max = 0.0156; beta_h_max = 3.382
Em = -42; En = -40; Eh = -41; v_alpha_m = 10; v_alpha_h = 14.7; v_alpha_n = 7; v_beta_m = 18; v_beta_h = 7.6; v_beta_n = 40